Enzyme: WNK4
Organism: Homo sapiens
Modification: phosphorylation
Protein name: Serine/threonine-protein kinase WNK4

Substrates and sites (the sources may list a subunit or partner of the modifying enzyme):
- CLDN7: Ser206 [PhosphoSite, REACH, Sparser; PMID 23433123]
- NEDD4L: Ser342 [dbPTM; PMID 15328345, 18669648, 20525693]; Ser449 [dbPTM; PMID 18669648, 18691976, 20525693]
- SLC12A3: Thr46 [PhosphoSite]; Thr50 [PhosphoSite, REACH, SIGNOR, Sparser; PMID 22342722]; Thr55 [PhosphoSite, REACH; PMID 27942049]
- STK39: Thr231 [REACH, SIGNOR; PMID 16990453, 24097229]; Ser371 [SIGNOR, Sparser; PMID 16990453, 24097229]
- WNK4: Ser335 [PhosphoSite, SIGNOR; PMID 25542968]